A biochemical reaction

## Equation
(-)-Cyclopenine <=> Viridicatin + Methyl isocyanate

## Compounds
  (-)-Cyclopenine (C22623)
  Viridicatin (C22644)
  Methyl isocyanate (C22645)

The reaction described above: (-)-cyclopenine methyl-isocyanate lyase (viridicatin-forming)
KEGG reaction R13135

## Enzymes
  cyclopenase (EC 4.1.99.27)
